Guanine degradation in Rattus norvegicus (Rat)

Class: Purine metabolism

Sub-pathway: xanthine from guanine
Step 1 of 1: Guanine deaminase, gene Gda, UniProt Q9WTT6, EC 3.5.4.3
  guanine + H2O + H(+) = xanthine + NH4(+) [RHEA:14665]
  Cofactors: Zn(2+)
  Evidence for the pathway: by similarity
